Reaction: GDP-D-mannose + G10532(n) <=> GDP + G10532(n+1)
KEGG reaction R06213

Equation:
GDP-D-mannose + G10532(n) <=> GDP + G10532(n+1)

Enzymes:
(EC 2.4.1.-)

Comment:
Same as: R00890
